Pathway figure: Adiponectin ameliorates cardiac inflammation in IOC through the PPARAlpha-PGC1-dependent signaling pathway
Paper: Prooxidant Mechanisms in Iron Overload Cardiomyopathy. Ching-Feng Cheng, et al. Biomed Res Int. 2013;2013:740573. PMC3852805, Figure 2
Automatic matches of the figure's words to Homo sapiens gene names (unchecked): ADIPOQ, HMOX1, PPARA, NR1I2, ADIPOR2, PPARGC1A

Caption: Adiponectin ameliorates cardiac inflammation in IOC through the PPARα-PGC1-dependent signaling pathway. The schematic diagram showing that adiponectin exerts its beneficial effects in cardiomyocytes through the PPARα-dependent HO-1 signaling pathway and requires PPARα-PGC-1 interaction. The adiponectin-AdipoR2-PPARα signaling may be the major pathway in exerting anti-inflammatory and antioxidative stress effects that ameliorate iron-overload cardiac dysfunction.
